RHEA:50608: leukotriene B4 + NADP(+) = 12-oxo-leukotriene B4 + NADPH + H(+)

Left side:
- leukotriene B4 [leukotriene B4(1−)]: CHEBI:57461; formula C20H31O4, charge -1; SMILES CCCCC/C=C\C[C@@H](O)/C=C/C=C/C=C\[C@@H](O)CCCC(=O)[O-]
- NADP(+) [NADP(3−)]: CHEBI:58349; formula C21H25N7O17P3, charge -3; SMILES NC(=O)c1ccc[n+]([C@@H]2O[C@H](COP(=O)([O-])OP(=O)([O-])OC[C@H]3O[C@@H](n4cnc5c(N)ncnc54)[C@H](OP(=O)([O-])[O-])[C@@H]3O)[C@@H](O)[C@H]2O)c1
Right side:
- 12-oxo-leukotriene B4 [12-dehydro-leukotriene B4(1−)]: CHEBI:133309; formula C20H29O4, charge -1; SMILES CCCCC/C=C\CC(=O)/C=C/C=C/C=C\[C@@H](O)CCCC(=O)[O-]
- NADPH [NADPH(4−)]: CHEBI:57783; formula C21H26N7O17P3, charge -4; SMILES NC(=O)C1=CN([C@@H]2O[C@H](COP(=O)([O-])OP(=O)([O-])OC[C@H]3O[C@@H](n4cnc5c(N)ncnc54)[C@H](OP(=O)([O-])[O-])[C@@H]3O)[C@@H](O)[C@H]2O)C=CC1
- H(+) [hydron]: CHEBI:15378; formula H, charge 1; SMILES [H+]
Reaction SMILES (left to right): CCCCC/C=C\C[C@@H](O)/C=C/C=C/C=C\[C@@H](O)CCCC(=O)[O-].NC(=O)C1=CC=C[N+]([C@@H]2O[C@H](COP(=O)([O-])OP(=O)([O-])OC[C@H]3O[C@@H](N4C=NC5=C4N=CN=C5N)[C@H](OP(=O)([O-])[O-])[C@@H]3O)[C@@H](O)[C@H]2O)=C1>>CCCCC/C=C\CC(=O)/C=C/C=C/C=C\[C@@H](O)CCCC(=O)[O-].NC(=O)C1=CN([C@@H]2O[C@H](COP(=O)([O-])OP(=O)([O-])OC[C@H]3O[C@@H](N4C=NC5=C4N=CN=C5N)[C@H](OP(=O)([O-])[O-])[C@@H]3O)[C@@H](O)[C@H]2O)C=CC1.[H+]
Status: approved, chemically balanced.
Gene Ontology function: GO:0097257 leukotriene B4 12-hydroxy dehydrogenase activity
Cross-references: Reactome R-HSA-2161567.4

Enzymes curated in Swiss-Prot (7 proteins, 7 organisms):
- Cavia porcellus (Guinea pig): Ptgr1, Prostaglandin reductase 1 (Q9EQZ5; physiological direction left-to-right; experimental; PMID:11733004)
- Sus scrofa (Pig): PTGR1, Prostaglandin reductase 1 (Q29073; physiological direction left-to-right; experimental; PMID:8394361, PMID:8576264)
- Bos taurus (Bovine): PTGR1, Prostaglandin reductase 1 (Q3SZJ4; physiological direction left-to-right; by similarity)
- Homo sapiens (Human): PTGR1, Prostaglandin reductase 1 (Q14914; physiological direction left-to-right; by similarity)
- Mus musculus (Mouse): Ptgr1, Prostaglandin reductase 1 (Q91YR9; physiological direction left-to-right; by similarity)
- Oryctolagus cuniculus (Rabbit): PTGR1, Prostaglandin reductase 1 (Q28719; physiological direction left-to-right; by similarity)
- Rattus norvegicus (Rat): Ptgr1, Prostaglandin reductase 1 (P97584; physiological direction left-to-right; by similarity)

Literature: PMID:8394361, PMID:8576264, PMID:25619643
